Pathway figure: Crosstalk between TBK1/IKKE and the type I interferon pathway contributes to tubulointerstitial inflammation and kidney tubular injury
Paper: Crosstalk between TBK1/IKKε and the type I interferon pathway contributes to tubulointerstitial inflammation and kidney tubular injury. Gina Córdoba-David, et al. Front Pharmacol. 2022;13:987979. PMC9647636, F10
Possible Homo sapiens genes, matched automatically to the figure's text: LPSA, TLR4, TBK1, IRF3, JAK1, TYK2, STAT1
Possible Mus musculus genes, matched automatically to the figure's text: Tbk1, Irf3, Ifna, Jak1, Tyk2, Stat1

Caption: TI-IFN and related signaling pathways are potential pharmacological targets in kidney injury. Viral disease, pharmacological therapies with IFNα/β and endogenous (TWEAK, IFNα/β) or exogenous (LPS) proinflammatory inducers of kidney injury (A) may stress tubular cells that in turn activate adaptive innate immune mechanisms, including the intertwined TBK1/IKKε/IRF3 (B) and TI-IFN (C) pathways. Signaling through these pathways triggers NF-κB-dependent cytokine synthesis (D), apoptosis (E), and activates the ISG antiviral program (F). Overall, these responses may amplify inflammation (cytokine storm), induce tubular cell loss (apoptosis), and contribute to kidney injury in vivo (G). In this regard, immune-mediated inhibition of IFNAR with neutralizing antibodies (H) or the TBK1/IKKε signaling node with amlexanox (AMX) (I) was beneficial in decreasing renal inflammation and cell death (G), thus allowing to identify TBK1/IKKε and IFNAR as novel therapeutic targets for nephroprotection.
